Pathway figure: Human diseases linked to eIF2 Ser-51 phosphorylation stress responses and the mTORC1 signaling pathway
Paper: Translation Regulation by eIF2α Phosphorylation and mTORC1 Signaling Pathways in Non-Communicable Diseases (NCDs). Tiffany J. Rios-Fuller, et al. Int J Mol Sci. 2020 Aug;21(15):5301. PMC7432514, F3
Possible Homo sapiens genes, matched automatically to the figure's text: MTOR, ELF2, PDK1, TSC1, RHEB, COPD, ATF4

Caption: Human diseases linked to eIF2 Ser-51 phosphorylation stress responses and the mTORC1 signaling pathway. (A) Cellular stress can lead to the phosphorylation of eIF2 on Serine 51 of the α subunit (eIF2α Ser51) by four eIF2α kinases: heme-regulated inhibitor (HRI), protein kinase RNA- activated (PKR), PKR-like endoplasmic reticulum (ER) kinase (PERK), and general control nonderepressible 2 (GCN2); each responsive to different cellular stresses (schematic only showing ER Stress). Phosphorylation of eIF2α inhibits translation by blocking the activity of the guanine nucleotide exchange factor eIF2B, preventing the assembly of the eIF2–GTP–Met-tRNAi ternary complex, and enhances translation of stress response mRNAs such as those encoding activating transcription factor 4 (ATF4), which can escape the inhibition of general translation by an indirect mechanism, resulting in the induction of downstream genes involved in the UPR. (B) In response to ligand stimulation (e.g., growth factors), cell receptors (e.g., RTKs) activate the kinase PI3K, phosphorylating PIP2 to produce PIP3, which then recruits AKT and allows phosphorylation of Thr308 and Ser473 through PDK1 and mTORC2, respectively. AKT inhibits the GTPase activity of TSC2 in the TSC1/TSC2 complex, elevating levels of GTP-Rheb, which subsequently enables activation of mTORC1. mTORC1 is then able to phosphorylate downstream proteins, p70S6K and 4E-BPs, resulting in regulation of mRNA translation. The phosphorylation and activation of p70S6K leads to activation of the ribosomal protein S6. Phosphorylation of the 4E-BPs results in 4E-BP inactivation and prevents their binding and sequestration of eIF4E, allowing interaction between eIF4E and eIF4G. When 4E-BPs are dephosphorylated, they become active, sequestering eIF4E, and blocking eIF4E/eIF4G interaction, resulting in eIF4E-mediated translation inhibition. Diseases linked to eIF2α phosphorylation and activation of mTORC1 signaling (described in the text) are Alzheimer’s, Parkinson’s, diabetes mellitus, cirrhosis, COPD, and heart diseases. ‘P’ in a yellow diamond indicates activating phosphorylation. eIF, eukaryotic translation initiation factor; GTP, guanosine triphosphate; tRNA, transfer ribonucleic acid; RTK, receptor tyrosine kinase; PI3K, phosphoinositide 3-kinase; PIP2, phosphatidylinositol (4,5)-bisphosphate; PIP3, phosphatidylinositol (3,4,5)-triphosphate; AKT, protein kinase B; PDK1, phosphoinositide-dependent kinase-1; mTORC, mammalian target of rapamycin complex; Rheb, RAS homolog enriched in brain; TSC, tuberous sclerosis; mTOR, mammalian target of rapamycin; p70S6K, 70-kDa ribosomal protein S6 kinase; 4E-BPs, eIF4E-binding proteins.
